MNXR168779: 3-oxo-23,24-bisnorchol-4-en-22-oate 9alpha-hydroxylase

Reaction: NADH + 3-oxochol-4-en-22-oate + H(+) + O2 = 9alpha-hydroxy-3-oxochol-4-en-22-oate + NAD(+) + H2O
Mass and charge balanced.
EC numbers: 1.14.13.-

The same reaction in each source database:
- Rhea 45972: 3-oxochol-4-en-22-oate + NADH + O2 + H(+) = 9alpha-hydroxy-3-oxochol-4-en-22-oate + NAD(+) + H2O
- ModelSEED rxn23143 (3-oxo-23,24-bisnorchol-4-en-22-oate 9alpha-hydroxylase; RXN-12740.c): NADH + O2 + H+ + 3-one-23,24-bisnorchol-4-en-22-oate = H2O + NAD + 3-one-9-hydroxy-23,24-bisnorchol-4-en-22-oate
